Organism: Homo sapiens

Ligands in cell-cell communication lists:
FAM3C (Protein FAM3C): listed by CellPhoneDB (via LIANA), LIANA consensus, NicheNet v2
TNF (Tumor necrosis factor): listed by CellPhoneDB (via LIANA), CellTalkDB, LIANA consensus; PMID 32103204
Acetic acid: listed by MEBOCOST, MetaLinksDB; metabolite receptor; metabolite activation; PMID 31337751, 34845033, 32997697
BMP10 (Bone morphogenetic protein 10): listed by CellPhoneDB (via LIANA), LIANA consensus
Butyric acid: listed by MEBOCOST, MetaLinksDB; metabolite receptor; metabolite activation; metabolite binding; score 932
CCL4L1 (C-C motif chemokine 4-like): listed by CellPhoneDB (via LIANA), LIANA consensus
Propionic acid: listed by MEBOCOST, MetaLinksDB; metabolite receptor; metabolite activation; metabolite binding; score 992
AGT (Angiotensinogen): listed by NicheNet v1; predicted
AVP (Vasopressin-neurophysin 2-copeptin): listed by NicheNet v1; predicted
Acetoacetic acid: listed by MEBOCOST; metabolite receptor; PMID 31685604
CCK (Cholecystokinin): listed by NicheNet v1; predicted
Caproic acid: listed by MetaLinksDB; metabolite binding; score 900
EDN1 (Endothelin-1): listed by NicheNet v1; predicted
EDN2 (Endothelin-2): listed by NicheNet v1; predicted
EDN3 (Endothelin-3): listed by NicheNet v1; predicted
F2 (Prothrombin): listed by NicheNet v1; predicted
GAST (Gastrin): listed by NicheNet v1; predicted
GCG (Pro-glucagon): listed by NicheNet v1; predicted
GHRL (Appetite-regulating hormone): listed by NicheNet v1; predicted
GNRH1 (Progonadoliberin-1): listed by NicheNet v1; predicted
GRP (Gastrin-releasing peptide): listed by NicheNet v1; predicted
HCRT (Hypocretin neuropeptide precursor): listed by NicheNet v1; predicted
NMB (Neuromedin-B): listed by NicheNet v1; predicted
NPFF (Pro-FMRFamide-related neuropeptide FF): listed by NicheNet v1; predicted
NTS (Neurotensin/neuromedin N): listed by NicheNet v1; predicted
OXT (Oxytocin-neurophysin 1 proprotein): listed by NicheNet v1; predicted
PMCH (Pro-MCH): listed by NicheNet v1; predicted
PROK1 (Prokineticin-1): listed by NicheNet v1; predicted
QRFP (Orexigenic neuropeptide QRFP): listed by NicheNet v1; predicted
SAA1 (Serum amyloid A-1 protein): listed by NicheNet v1; predicted
TRH (Pro-thyrotropin-releasing hormone): listed by NicheNet v1; predicted
Tiglic acid: listed by MetaLinksDB; metabolite activation
UTS2 (Urotensin-2): listed by NicheNet v1; predicted
UTS2B (Urotensin-2B): listed by NicheNet v1; predicted
Valeric acid: listed by MetaLinksDB; metabolite activation; metabolite binding; score 919
XCL1 (Lymphotactin): listed by NicheNet v1; predicted
XCL2 (Cytokine SCM-1 beta): listed by NicheNet v1; predicted

Receptor: FFAR2
Protein name: Free fatty acid receptor 2